Cefotetan disodium (USP)
KEGG drug D02228
Also called: Cefotetan sodium (JAN)

Properties:
Formula: C17H15N7O8S4. 2Na
Exact mass: 618.9660
Mol weight: 619.59

Efficacy:
Antibacterial, Cell wall biosynthesis inhibitor

Targets:
penicillin binding protein

Pathways of the targets:
Peptidoglycan biosynthesis (ko00550)

Interactions:
Drug interaction

Class:
Antibacterial
DG01710  beta-Lactam antibiotic
DG01714  Cephalosporin skeleton group
DG01488  Cephem
DG01775  Second-generation cephalosporin

Classification:
Anatomical Therapeutic Chemical (ATC) classification > J ANTIINFECTIVES FOR SYSTEMIC USE > J01 ANTIBACTERIALS FOR SYSTEMIC USE > J01D OTHER BETA-LACTAM ANTIBACTERIALS > J01DC Second-generation cephalosporins > J01DC05 Cefotetan
USP drug classification > Antibacterials > Beta-lactam, Cephalosporins > Cefotetan
Drug groups > Antibacterial > DG01710  beta-Lactam antibiotic > DG01714  Cephalosporin skeleton group > DG01488  Cephem > DG00561  Cefotetan
Drug groups > Antibacterial > DG01775  Second-generation cephalosporin > DG00561  Cefotetan
Drug classes > Antibacterial > DG01488  Cephem
Antimicrobials > Antibacterials > Cell wall biosynthesis inhibitor, beta-lactam > Second-generation cephalosporin

Comment:
Same as: C14007
ATC code: J01DC05
Chemical structure group: DG00561
Product (DG00561): D02228<US>

Cross-references:
CAS: 74356-00-6
PubChem: 7849287
LigandBox: D02228
NIKKAJI: J66.406E
